Organism: Homo sapiens
Category: Drug Action

Compounds and other labels in the diagram:
Berberine

Pathway: Berberine Drug Metabolism Action Pathway (PW145548)